Ortholog: nuclear pore complex protein Nup43
KEGG ortholog K14305
Symbol: NUP43

Pathways
* Nucleocytoplasmic transport (map03013)
* Amyotrophic lateral sclerosis (map05014)

Functional classification
* KEGG Orthology (KO) > Brite Hierarchies > Protein families: genetic information processing > Messenger RNA biogenesis
* KEGG Orthology (KO) > Brite Hierarchies > Protein families: genetic information processing > Chromosome and associated proteins
* Messenger RNA biogenesis > Eukaryotic type > mRNA surveillance and transport factors > Transport factors > Nuclear pore complex
* Chromosome and associated proteins > Eukaryotic type > Centrosome formation proteins > Spindle formation proteins

Genes in model organisms
* Homo sapiens (human): NUP43
* Mus musculus (house mouse): Nup43
* Drosophila melanogaster (fruit fly): Nup43
* Caenorhabditis elegans (nematode): npp-23
* Arabidopsis thaliana (thale cress): AT4G30840
* Rattus norvegicus (rat): Nup43
* Danio rerio (zebrafish): nup43

Cross-references
* GO: 0017056
* TC: 1.I.1.1

References
* Loiodice I et al. The entire Nup107-160 complex, including three new members, is targeted as one entity to kinetochores in mitosis. Mol Biol Cell 15:3333-44 (2004) doi:10.1091/mbc.E03-12-0878
* Zuccolo M et al. The human Nup107-160 nuclear pore subcomplex contributes to proper kinetochore functions. EMBO J 26:1853-64 (2007) doi:10.1038/sj.emboj.7601642
* Cronshaw JM et al. Proteomic analysis of the mammalian nuclear pore complex. J Cell Biol 158:915-27 (2002) doi:10.1083/jcb.200206106
